A mathematical model


Rules and equations
- d(v)/dt = 1000 * (p(v, sm, vmhalf) * gnmda * (enmda - v) + gkca * act_kca(C, tc) * (ek - v) + gk * act_k(v, sk, sm, vkhalf, vmhalf) * (ek - v) + gleak * (eleak - v) + gcav * act_cav(v, sca, sm, vcahalf, vmhalf) * (eca - v) + ibias)
- d(c)/dt = inmda * p(v, sm, vmhalf) * gnmda * (enmda - v) + icav * gcav * act_cav(v, sca, sm, vcahalf, vmhalf) * (eca - v) - C / tau
- act = act_kca(C, tc)
- t = time

Functions
- max(x, y) = {x if x > y; otherwise y}
- min(x, y) = {x if x < y; otherwise y}
- heav(x) = {0 if x < 0; 0.5 if x = 0; 1 if x > 0}
- mod(x, y) = {x - y * ceiling(x / y) if x < 0 xor y < 0; otherwise x - y * floor(x / y)}
- p(v, sm, vmhalf) = exp(sm * (v - vmhalf)) / (1 + exp(sm * (v - vmhalf)))
- act_k
- act_cav
- act_kca(C, tc) = tc * C

Parameters
gnmda = 0.005; gkca = 20; gk = 8; gcav = 0.005; gleak = 0.001; tc = 0.02; tau = 1; inmda = 0.2; icav = 0.3; ibias = 0; enmda = 0; eleak = -70
ek = -80; eca = 150; vmhalf = -60; vkhalf = -1; vcahalf = -45; sm = 0.3; sk = -7; sca = -5; v = -70;  = -70; c = 0

This is LampreyNMDAosc.ode (SBML model, repository matthiaskoenig/sbmlutils).



XPP model
This model was converted from XPP ode format to SBML using sbmlutils-0.1.5a6.
# A simplified model of NMDA oscillations in lamprey locomotor network neurons # Mikael Huss 070315
# Components: NMDA, KCa, Kv, leak, Cav, KCa channels # KCa gets activated by both NMDA-Ca and Cav.
# Voltage equation (the factor 1000 is to get the time in seconds)
dv/dt= 1000 * (p(v)*gnmda*(enmda-v) + gkca*act_kca(C)*(ek-v) + gk*act_k(v)*(ek-v) + gleak*(eleak-v) + gcav*act_cav(v)*(eca-v) + ibias)
dc/dt= inmda*p(v)*gnmda*(enmda-v) + icav*gcav*act_cav(v)*(eca-v) - C/tau
param gnmda=0.005, gkca=20, gk=8, gcav=0.005, gleak=0.001 param tc=0.02, tau=1, inmda=0.2, icav=0.3, ibias=0 param enmda=0, eleak=-70, ek=-80, eca=150, param vmhalf=-60, vkhalf=-1, vcahalf=-45 param sm=.3, sk=-7, sca=-5
# Magnesium block equation p(v)=exp(sm*(v-vmhalf))/(1+exp(sm*(v-vmhalf)))
# Kv current (assumed to be a combination of delayed rectifier and A-current) act_k(v) = 1/(1+exp((v-vkhalf)/sk))
# Assume that we have a calcium component with half-activation at -45 mV # (Corresponding to the component which "starts to activate between # -60 and -50 mV"; El Manira and Bussieres 1997) act_cav(v) = 1/(1+exp((v-vcahalf)/sca))
act_kca(C)=tc*C aux act=act_kca(C)
init v=-70 param v(0)=-70 c(0)=0
@ METH=cvode, ATOLER=1e-6, TOLER=1e-6, DT=0.02 @ TOTAL=30, XP=t, YP=v, MAXSTOR=500000, BOUND=50000, BELL=0 @ XLO=0, XHI=30, YLO=-80, YHI=0 @ ntst=400, nmax=20000, dsmin=1e-15, dsmax=.1, ds=1e-4 @ epsl=1e-7, epsu=1e-7, epss=1e-5 @ parmin=0, parmax=0.8 @ autoxmin=0, autoxmax=0.8, autoymin=-80, autoymax=0, autovar=v
This file has been produced by sbmlutils.
Copyright © 2017 Matthias Koenig
Redistribution and use of any part of this model, with or without modification, are permitted provided that the following conditions are met:
Redistributions of this SBML file must retain the above copyright notice, this list of conditions and the following disclaimer.
Redistributions in a different form must reproduce the above copyright notice, this list of conditions and the following disclaimer in the documentation and/or other materials provided with the distribution.